Relations of Homo sapiens LINC00273 in Comparative Toxicogenomics Database, through Pathway Commons

LINC00273 is affected by cadmium atom [PMID 35301059].